Influence of Long Non-Coding RNA in the Regulation of Cancer Stem Cell Signaling Pathways
Influence of Long Non-Coding RNA in the Regulation of Cancer Stem Cell Signaling Pathways. Kevina Sonawala, et al. Cells. 2022 Nov;11(21):3492. PMC9656902, F4

Influence of different lncRNAs on STAT3 CSC signaling pathway.

Automatic matches of the figure's words to Homo sapiens gene names (unchecked): SOX4, FOXD2-AS1, PRMT5, STAT3, LNCARSR, NDUFA13, DLX6-AS1, DNMT3A, DNMT1, DNMT3B, CADM1
